Organism: Homo sapiens
Source: UniProt tissue, tissue

Members (3):
GSTT2, GSTT2B, SLC34A2

Category: Alveolar type II cells